References for The Channel-forming ε-toxin (ε-toxin) Family (TC 1.C.5)
============================================================

Brown, K.L., and H.R. Whiteley. (1992). Molecular characterization of two novel crystal protein genes from Bacillus thuringiensis subsp. thompsoni. J, Bacteriol. 174: 549-557.
Cases, M., J. Dorca-Arévalo, M. Blanch, S. Rodil, B. Terni, M. Martín-Satué, A. Llobet, J. Blasi, and C. Solsona. (2024). The epsilon toxin from Clostridium perfringens stimulates calcium-activated chloride channels, generating extracellular vesicles in Xenopus oocytes. Pharmacol Res Perspect 12: e70005.
Chan, S.W., T. Thanabalu, B.Y. Wee, and A.G. Porter. (1996). Unusual amino acid determinants of host range in the Mtx2 family of mosquitocidal toxins. J. Biol. Chem. 271: 14183-14187.
Cole, A.R., M. Gibert, M. Popoff, D.S. Moss, R.W. Titball, and A.K. Basak. (2004). Clostridium perfringens ε-toxin shows structural similarity to the pore-forming toxin aerolysin. Nat Struct Mol Biol 11: 797-798.
Freedman, J.C., B.A. McClane, and F.A. Uzal. (2016). New insights into Clostridium perfringens epsilon toxin activation and action on the brain during enterotoxemia. Anaerobe 41: 27-31.
Ji, B., J. Huang, K. Zou, M. Liu, Y. Pei, J. Huang, Y. Wang, J. Wang, R. Zhou, W. Xin, and J. Song. (2023). Direct Visualization of the Dynamic Process of Epsilon Toxin on Hemolysis. Small Methods e2300028. [Epub: Ahead of Print]
Knapp O., Maier E., Benz R., Geny B. and Popoff MR. (2009). Identification of the channel-forming domain of Clostridium perfringens Epsilon-toxin (ETX). Biochim Biophys Acta. 1788(12):2584-93.
Knapp, O., E. Maier, C. Piselli, R. Benz, C. Hoxha, and M.R. Popoff. (2020). Central residues of the amphipathic β-hairpin loop control the properties of Clostridium perfringens ε-toxin channel. Biochim. Biophys. Acta. Biomembr 1862: 183364. [Epub: Ahead of Print]
Liu, J.W., A.G. Porter, B.Y. Wee, and T. Thanabalu. (1996). New gene from nine Bacillus sphaericus strains encoding highly conserved 35.8-kilodalton mosquitocidal toxins. Appl. Environ. Microbiol. 62: 2174-2176.
Miyata, S., J. Minami, E. Tamai, O. Matsushita, S. Shimamoto, and A. Okabe. (2002). Clostridium perfringens ε-toxin forms a heptameric pore within the detergent-insoluble microdomains of Madin-Darby canine kidney cells and rat synaptosomes. J. Biol. Chem. 277: 39463-39468.
Nestorovich, E.M., V.A. Karginov, and S.M. Bezrukov. (2010). Polymer partitioning and ion selectivity suggest asymmetrical shape for the membrane pore formed by epsilon toxin. Biophys. J. 99: 782-789.
Okumura, S., H. Saitoh, N. Wasano, H. Katayama, K. Higuchi, E. Mizuki, and K. Inouye. (2006). Efficient solubilization, activation, and purification of recombinant Cry45Aa of Bacillus thuringiensis expressed as inclusion bodies in Escherichia coli. Protein Expr. Purif. 47: 144-151.
Petit, L., M. Gibert, D. Gillet, C. Laurent-Winter, P. Boquet, and M.R. Popoff. (1997). Clostridium perfringens ε-toxin acts on MDCK cells by forming a large membrane complex. J. Bacteriol. 179: 6480-6487.
Petit, L., M. Gilbert, A. Gourch, M. Bens, A. Vandewalle, and M.R. Popoff. (2003). Clostridium perfringens ε-toxin rapidly decreases membrane barrier permeability of polarized MDCK cells. Cell. Microbiol. 5: 155-164.
Popoff, M.R. (2011). Epsilon toxin: a fascinating pore-forming toxin. FEBS J. 278: 4602-4615.
Tilley, S.J. and H.R. Saibil. (2006). The mechanism of pore formation by bacterial toxins. Curr. Opin. Struct. Biol. 16: 230-236.
Wioland, L., J.L. Dupont, F. Doussau, S. Gaillard, F. Heid, P. Isope, S. Pauillac, M.R. Popoff, J.L. Bossu, and B. Poulain. (2015). Epsilon toxin from Clostridium perfringens acts on oligodendrocytes without forming pores, and causes demyelination. Cell Microbiol 17: 369-388.